Organism: Streptococcus mutans serotype c (strain ATCC 700610 / UA159)

Sub-pathway: (S)-dihydroorotate from bicarbonate
Step 1 of 3: Carbamoyl phosphate synthase small chain, gene carA (SMU_859), UniProt Q8DUP4, EC 6.3.5.5
  hydrogencarbonate + L-glutamine + 2 ATP + H2O = carbamoyl phosphate + L-glutamate + 2 ADP + phosphate + 2 H(+) [RHEA:18633]
  L-glutamine + H2O = L-glutamate + NH4(+) [RHEA:15889]
  Evidence for the pathway: by sequence model
Step 1 of 3: Carbamoyl phosphate synthase large chain, gene carB (SMU_860), UniProt Q8DUP3, EC 6.3.4.16, 6.3.5.5
  hydrogencarbonate + L-glutamine + 2 ATP + H2O = carbamoyl phosphate + L-glutamate + 2 ADP + phosphate + 2 H(+) [RHEA:18633]
  hydrogencarbonate + NH4(+) + 2 ATP = carbamoyl phosphate + 2 ADP + phosphate + 2 H(+) [RHEA:18029]
  Cofactors: Mg(2+), Mn(2+)
  Evidence for the pathway: by sequence model
Step 2 of 3: Aspartate carbamoyltransferase catalytic subunit, gene pyrB (SMU_858), UniProt Q8DUP5, EC 2.1.3.2
  carbamoyl phosphate + L-aspartate = N-carbamoyl-L-aspartate + phosphate + H(+) [RHEA:20013]
  Function: Catalyzes the condensation of carbamoyl phosphate and aspartate to form carbamoyl aspartate and inorganic phosphate, the committed step in the de novo pyrimidine nucleotide biosynthesis pathway.
  Evidence for the pathway: by sequence model

Sub-pathway: orotate from (S)-dihydroorotate (NAD(+) route)
Step 1 of 1: Dihydroorotate dehydrogenase B (NAD(+)), electron transfer subunit, gene pyrK (SMU_1224), UniProt Q8DTU9
  Cofactors: [2Fe-2S] cluster, FAD
  Function: Responsible for channeling the electrons from the oxidation of dihydroorotate from the FMN redox center in the PyrD type B subunit to the ultimate electron acceptor NAD(+).
  Evidence for the pathway: by sequence model

Sub-pathway: UMP from orotate
Step 1 of 2: Orotate phosphoribosyltransferase, gene pyrE (SMU_1221), UniProt Q8DTV2, EC 2.4.2.10
  orotidine 5'-phosphate + diphosphate = orotate + 5-phospho-alpha-D-ribose 1-diphosphate [RHEA:10380]
  Cofactors: Mg(2+)
  Function: Catalyzes the transfer of a ribosyl phosphate group from 5-phosphoribose 1-diphosphate to orotate, leading to the formation of orotidine monophosphate (OMP).
  Evidence for the pathway: by sequence model
Step 2 of 2: Orotidine 5'-phosphate decarboxylase, gene pyrF (SMU_1222), UniProt Q8DTV1, EC 4.1.1.23
  orotidine 5'-phosphate + H(+) = UMP + CO2 [RHEA:11596]
  Evidence for the pathway: by sequence model

Pathway: UMP biosynthesis via de novo pathway (pyrimidine metabolism) in Streptococcus mutans serotype c (strain ATCC 700610 / UA159).
